Organism: Homo sapiens

Regulation collected from pathway and interaction resources:
- CEACAM6 (Cell adhesion molecule CEACAM6) acts on [this gene product] [CellPhoneDB, HINT, HPRD, ICELLNET, IntAct, LRdb, Lit-BM-17, Wojtowicz2020, connectomeDB2020; PMID 11590190, 21982860, 26483485, 11095950, 2022629, 35922511]
- CEACAM1 (Cell adhesion molecule CEACAM1) acts on [this gene product] [BioGRID, CellChatDB, CellPhoneDB, HINT, HPRD, ICELLNET, InnateDB, Lit-BM-17, Wojtowicz2020; PMID 11994468, 24743304, 21982860, 35922511]
- CEACAM5 (Cell adhesion molecule CEACAM5) acts on [this gene product] [Cellinker; PMID 32589946]

Intercellular roles and location: adhesion, cell adhesion, cell surface, cell surface ligand, extracellular, intracellular, ligand, peripheral, plasma membrane, plasma membrane peripheral, transmembrane

Target: CEACAM8
Identifier: P31997
Protein name: Cell adhesion molecule CEACAM8